tRNA splicing II (MetaCyc pathway)

2 reactions in ModelSEED biochemistry, ordered through shared intermediates.

1. CPD0-2350 <=> Pre-tRNA-3-prime-half-molecules + Pre-tRNA-5-prime-half-molecules + tRNA-Introns
  transfer ribonucleate intron endoribonuclease, rxn17847; EC 3.1.27.9, 4.6.1.16
2. H2O + GTP + Pre-tRNA-3-prime-half-molecules + Pre-tRNA-5-prime-half-molecules <=> PPi + H+ + GMP + CPD0-2350
  unnamed reaction, rxn45940

Classes: tRNA Splicing; Nucleic Acid Processing; Macromolecule Modification